USF1 (upstream transcription factor 1)
Homo sapiens, TRRUST v2

Content: regulatory links found by sentence-based text mining and checked by hand

Activated targets (28):
- GATA5 (GATA binding protein 5): PMID 22625849
- ABCA1 (ATP binding cassette subfamily A member 1): PMID 11861672
- CD2 (CD2 molecule): PMID 7929376
- CEACAM1 (CEA cell adhesion molecule 1): PMID 21050451, 8055923
- PIGR (polymeric immunoglobulin receptor): PMID 14644095, 15864740
- SLC19A1 (solute carrier family 19 member 1): PMID 15214842
- CXCR4 (C-X-C motif chemokine receptor 4): PMID 10229837
- SERBP1 (SERPINE1 mRNA binding protein 1): PMID 18234320
- FMR1 (fragile X messenger ribonucleoprotein 1): PMID 11058604, 15175277
- CEACAM5 (CEA cell adhesion molecule 5): PMID 7876096
- HMOX1 (heme oxygenase 1): PMID 15242350
- B2M (beta-2-microglobulin): PMID 12480693
- CTSD (cathepsin D): PMID 9731700
- SERPINE1 (serpin family E member 1): PMID 16902162, 12235287
- TGFB2 (transforming growth factor beta 2): PMID 11776974
- TGFB1 (transforming growth factor beta 1): PMID 14757763
- HOXB4 (homeobox B4): PMID 12791656, 11085749
- PF4 (platelet factor 4): PMID 15187018
- APOA5 (apolipoprotein A5): PMID 15684402, 18572192, 20054229
- FOXA2 (forkhead box A2): PMID 22460558
- TRAP: PMID 12663664
- GCK (glucokinase): PMID 9677331
- TOP3A (DNA topoisomerase III alpha): PMID 9748294
- SLC22A2 (solute carrier family 22 member 2): PMID 17314196, 18508876
- APC (APC regulator of Wnt signaling pathway): PMID 11241666
- P4HA1 (prolyl 4-hydroxylase subunit alpha 1): PMID 16488890
- CIITA (class II major histocompatibility complex transactivator): PMID 9491997, 10202014
- S100A6 (S100 calcium binding protein A6): PMID 11118618

Repressed targets (5):
- AGT (angiotensinogen): PMID 18802024
- ASCL2 (achaete-scute family bHLH transcription factor 2): PMID 12917334
- CYP19A1 (cytochrome P450 family 19 subfamily A member 1): PMID 12917334
- CYP1A1 (cytochrome P450 family 1 subfamily A member 1): PMID 9388470
- PTGS2 (prostaglandin-endoperoxide synthase 2): PMID 18817855

Targets reported both ways (2):
- PTGDS (prostaglandin D2 synthase): PMID 17574780, 18817855
- TERT (telomerase reverse transcriptase): PMID 12970752, 12941894, 12044867

Targets, direction not stated (30):
- APEX1 (apurinic/apyrimidinic endodeoxyribonuclease 1): PMID 7534297
- APOA2 (apolipoprotein A2): PMID 9880489
- ASPH (aspartate beta-hydroxylase): PMID 19087304
- BRCA2 (BRCA2 DNA repair associated): PMID 10557089
- CCNB1 (cyclin B1): PMID 10548544
- CTSB (cathepsin B): PMID 14669984, 15276216
- EXT1 (exostosin glycosyltransferase 1): PMID 22037484
- FBP1 (fructose-bisphosphatase 1): PMID 11023824
- FCER1A (Fc epsilon receptor Ia): PMID 11180124
- FMO3 (flavin containing dimethylaniline monoxygenase 3): PMID 17786630
- HOXB7 (homeobox B7): PMID 12697323
- ID4 (inhibitor of DNA binding 4): PMID 9516472
- IFNG (interferon gamma): PMID 8900159
- ISG20 (interferon stimulated exonuclease gene 20): PMID 10871365
- LIPC (lipase C, hepatic type): PMID 15721010, 19416648
- MVP (major vault protein): PMID 24173679
- MYH9 (myosin heavy chain 9): PMID 11467950
- NFKB1 (nuclear factor kappa B subunit 1): PMID 19686049
- NPHS2 (NPHS2 stomatin family member, podocin): PMID 16572591
- PKLR (pyruvate kinase L/R): PMID 7852331
- POU2F1 (POU class 2 homeobox 1): PMID 18845576
- PTPN6 (protein tyrosine phosphatase non-receptor type 6): PMID 12071971
- RELA (RELA proto-oncogene, NF-kB subunit): PMID 19686049
- SCN9A (sodium voltage-gated channel alpha subunit 9): PMID 8923453
- SF1 (splicing factor 1): PMID 18165439
- SLC16A1 (solute carrier family 16 member 1): PMID 15691871
- SLC1A3 (solute carrier family 1 member 3): PMID 14713304
- TBX21 (T-box transcription factor 21): PMID 22258560
- TCN2 (transcobalamin 2): PMID 9774437
- TYMS (thymidylate synthetase): PMID 12782596
